Possible Mus musculus genes, matched automatically to the figure's text: pr, act, Ad, App

Caption: Analyses of GO and KEGG enrichment for core proteins (p-value ≤ 0.05). (A) GO enrichment for core proteins using BiNGO. Biological process, cellular component, and molecular function are all included. (B) KEGG pathway enrichment of the core proteins using ClueGO. (C) Estrogen signaling pathway. (D) PI3K-Akt signaling pathway. (E) HIF-1 signaling pathway. (F) TNF signaling pathway. The green rectangle represents the CCMM-MI common-target associated with the main KEGG signaling pathways. The red rectangle represents the key targets of CCMM on MI.
Paper: An integrative approach to uncover the components, mechanisms, and functions of traditional Chinese medicine prescriptions on male infertility. Xue Bai, et al. Front Pharmacol. 2022;13:794448. PMC9403420, F6
Pathway figure: An integrative approach to uncover the components, mechanisms, and functions of traditional Chinese medicine prescriptions on male infertility
